Organism: Shewanella loihica PV-4
Source: RegPrecise 3
Regulator type: RNA regulatory element
Size: 1 genes in 1 operons
Method: comparative genomics reconstruction; positions are relative to the first gene's start codon

Regulated operons:
Operon rpsO
  Element: TCTCTTTGGCTGAGT... at -56 (score 99.2)
  rpsO (Shew_2824): SSU ribosomal protein S15p (S13e)

Regulon: S15 regulon
Biological process: Ribosome biogenesis
Regulator family: RF00114
Regulog: S15 - Shewanellaceae
